MLLT11/AF1q boosts oncogenic STAT3 activity through Src-PDGFR tyrosine kinase signaling
MLLT11/AF1q boosts oncogenic STAT3 activity through Src-PDGFR tyrosine kinase signaling. Jino Park, et al. Oncotarget. 2016 Jul 12;7(28):43960-43973. PMC5190071, Figure 7

AF1q enhances the expression of PDGF-B, which forms homodimers (PDGF-BB) that bind to the protein tyrosine kinase receptor PDGFR. Binding of PDGF-BB to PDGFR results in tyrosine phosphorylation of PDGFR. Src is recruited to phosphorated PDGFR and activated by phosphorylation of tyrosine 416. Activation of STAT3 occurs via phosphorylation of tyrosine 705 through the Src tyrosine kinase. Using selective inhibitors of tyrosine kinases (PP1 and imatinib), we showed that PDGFR and Src cooperate to mediate STAT3 activation in breast cancer cell lines. This signaling pathway affects multiple cellular processes including cell survival, metastasis, cell proliferation, inflammation, angiogenesis, and immune modulation. Green arrows and red lines indicate activation and suppression, respectively.
